Reaction: NAD+ + cis-2,3-Dihydro-2,3-dihydroxybiphenyl <-> NADH + H+ + Biphenyl-2,3-diol (SABIO-RK)
Pathways: Degradation of aromatic compounds; Dioxin degradation; Metabolic pathways; Microbial metabolism in diverse environments
KEGG Reaction: R05239